A compound

[Properties]
Formula: C5H4N2O4
Exact mass: 156.0171
Mol weight: 156.10

[Reactions]
(S)-Dihydroorotate + NADP+ <=> this compound + NADPH + H+ (R01866, EC 1.3.1.15)
(S)-Dihydroorotate + Fumarate <=> this compound + Succinate (R01867, EC 1.3.98.1)
(S)-Dihydroorotate + Quinone <=> this compound + Hydroquinone (R01868, EC 1.3.5.2)
(S)-Dihydroorotate + NAD+ <=> this compound + H+ + NADH (R01869, EC 1.3.1.14)
Orotidine 5'-phosphate + Diphosphate <=> this compound + 5-Phospho-alpha-D-ribose 1-diphosphate (R01870, EC 2.4.2.10)

[Pathways]
Pyrimidine metabolism (map00240)
Metabolic pathways (map01100)
Biosynthesis of cofactors (map01240)

[Modules]
De novo pyrimidine biosynthesis, glutamine (+ PRPP) => UMP (M00051)

The compound described above: Orotate
KEGG compound C00295
Also called: Orotic acid; Uracil-6-carboxylic acid

[Comment]
Same as: D00055

[Cross-references]
CAS: 65-86-1
PubChem: 3589
ChEBI: 16742
KNApSAcK: C00007300 C00019689
PDB-CCD: ORO[PDBj]
J-GLOBAL: J2.359K
